Causal activity model. Organism: Danio rerio.

1. activity of slc11a2 [mutant phenotype: PMID 42259495]
   is causally upstream of or within monoatomic cation homeostasis [mutant phenotype: PMID 42259495]

Gene products: slc11a2

Model: Monoatomic cation homeostasis enabled by slc11a2 Drer